Regulator: Scribble_complex_DLG2-LLGL2_variant
Type: complex
Organism: Homo sapiens
Identifier: SIGNOR-C503
Members: SCRIB, DLG2, LLGL2

Targets:
1. Scribble_complex_DLG2-LLGL2_variant (complex) up-regulates Cell_polarity (phenotype) (indirect). PMID 23397623